Drug group: Grepafloxacin
KEGG drug group DG00623

[Class]
* Antibacterial
* DG01550  Quinolone
* DG01549  Fluoroquinolone

[Members]
* C11368  Grepafloxacin
* D02178  Grepafloxacin hydrochloride (JAN/USAN)

[Comment]
* ATC code: J01MA11
